an N(2)-[(3R)-3-(2-saturated-acyloxy)acyl]-L-ornithine lipid (cpd37880) in ModelSEED biochemistry

formula C10H16N2O5R2, charge 0; SMILES *CC(=O)O[C@H](*)CC(=O)N[C@@H](CCC[NH3+])C(=O)[O-]

Synonyms: N(2)-[(3R)-3-(1,2-saturated-acyloxy)acyl]-L-ornithine zwitterion

ChEBI 138473

Consumed in:
- 3 S-Adenosyl-L-methionine + an N(2)-[(3R)-3-(2-saturated-acyloxy)acyl]-L-ornithine lipid <=> 3 S-Adenosyl-homocysteine + 3 H+ + an N,N,N-trimethylornithine lipid (rxn49349)
- S-Adenosyl-L-methionine + an N(2)-[(3R)-3-(2-saturated-acyloxy)acyl]-L-ornithine lipid <=> S-Adenosyl-homocysteine + H+ + an N-methylornithine lipid (rxn53810)
- O2 + 2-Oxoglutarate + an N(2)-[(3R)-3-(2-saturated-acyloxy)acyl]-L-ornithine lipid <=> CO2 + Succinate + a 2-hydroxyornithine lipid (rxn53962)